Pathway figure: A diagram showing possible GS metabolisms mechanism in B
Paper: Comparative Transcriptome Analyses Reveal a Special Glucosinolate Metabolism Mechanism in Brassica alboglabra Sprouts. Rongfang Guo, et al. Front Plant Sci. 2016;7:1497. PMC5047911, F8
Candidate Homo sapiens genes, from OCR of the figure and alias matching: ABHD16A, MAML2, GNAS, MAML1, ABCC8, GNAL

Caption: A diagram showing possible GS metabolisms mechanism in B. alboglabra sprouts. GS contents in sprouts are determined by dynamic equilibrium of seed stored GS mobilization, de novo synthesis, degradation, and extra transport. Phase I: side chain elongation of GS biosynthesis; Phase II: core structure formation of GS biosynthesis; Phase III: side chain modification of GS biosynthesis. The solid arrow represents for GS biosynthetic pathway, the dash arrow for unknown pathway, the bold arrow for transport and breakdown of GS. GS, glucosinolate; GER, glucoerucin; GRA, glucoraphanin; GNA, gluconapin; PRO, progoitrin.
